Causal activity model. Organism: Saccharomyces cerevisiae S288C.

1. cupric reductase (NADH) activity, enabled by HHT1 [direct assay, mutant phenotype: PMID 32631887]
   copper(2+) => copper(1+) [PMID 32631887]
   part of: intracellular copper ion homeostasis (part of aerobic respiration) [PMID 32631887]
2. cupric reductase (NADH) activity, enabled by HHT2 [direct assay, mutant phenotype: PMID 32631887]
   copper(2+) => copper(1+) [PMID 32631887]
   part of: intracellular copper ion homeostasis (part of aerobic respiration) [PMID 32631887]
3. activity of HHT2 [author statement supported by traceable reference: PMID 2275823]
   occurs in: nucleosome [PMID 2275823]
Other statements:
- HHT1 (part of nucleosome) [direct assay: PMID 38657861]
- HHT2 (part of nucleosome) [direct assay: PMID 38657861]

Gene products: HHT1, HHT2

Model: enabled by HHT1 Scer